Relations of Homo sapiens WDR89 in Comparative Toxicogenomics Database, through Pathway Commons
Gene-to-gene relations here were derived automatically, often by joining two papers through a shared chemical. They need not mean that one gene acts on the other.

WDR89 has its state changed by AQP7 [PMID 11972053, 32406909]; AQP9 [PMID 11972053, 19341753, 32406909]; AS3MT [PMID 28537708, 32406909]; CTSL [PMID 23968587, 32406909]; GSTO1 [PMID 16930657, 32406909]; PNP [PMID 12928150, 19248796, 32406909]; SLCO1B1 [PMID 16479312, 32406909].
WDR89 is affected by 17beta-estradiol [PMID 22574217]; Delta(9)-tetrahydrocannabinol [PMID 18454173]; all-trans-retinoic acid [PMID 21934132]; aristolochic acid A [PMID 33212167]; arsenite(3-) [PMID 32406909]; bisphenol A [PMID 31601247, 36232920]; copper(II) sulfate [PMID 19549813]; dicrotophos [PMID 28302478]; ethyl methanesulfonate [PMID 23649840]; formaldehyde [PMID 20655997, 23649840]; gold molecular entity [PMID 34973136]; lead(0) [PMID 19921347]; methyl methanesulfonate [PMID 23649840]; methylmercury chloride [PMID 28001369]; nickel atom [PMID 24768652, 25583101]; vorinostat [PMID 27188386].
WDR89 is in a complex with G3BP1.